# SdhR regulon

Organism: Acidovorax sp. JS42
Source: RegPrecise 3
Regulator type: Transcription factor
Size: 13 genes in 3 operons
Method: comparative genomics reconstruction; positions are relative to the first gene's start codon

Regulated operons:
- sdhR-sdhC-sdhD-sdhA-sdhB-COG2938-gltA. Site: TCTTATGTCTTATATAAGATATGATC at -4 (score 7.2). Genes: sdhR (Ajs_2792): Transcriptional regulator of TCA cycle, GntR family; sdhC (Ajs_2793): Succinate dehydrogenase cytochrome b-556 subunit; sdhD (Ajs_2794): Succinate dehydrogenase hydrophobic membrane anchor protein; sdhA (Ajs_2795): Succinate dehydrogenase flavoprotein subunit (EC 1.3.99.1); sdhB (Ajs_2796): Succinate dehydrogenase iron-sulfur protein (EC 1.3.99.1); COG2938 (Ajs_2797): succinate dehydrogenase iron-sulfur subunit; gltA (Ajs_2798): Citrate synthase (si) (EC 2.3.3.1).
- mdh-tam-citE-Aave_2209-acnB. Site: GATCATATCTTATATAAGACATAAGA at -91 (score 7.2). Genes: mdh (Ajs_2791): Malate dehydrogenase (EC 1.1.1.37); tam (Ajs_2790): Trans-aconitate 2-methyltransferase (EC 2.1.1.144); citE (Ajs_2789): Citrate lyase beta chain (EC 4.1.3.6); Aave_2209 (Ajs_2788): hypothetical protein; acnB (Ajs_2787): Aconitate hydratase (EC 4.2.1.3).
- aceA. Site: ATTTATCTCTTATATAAGACATAAGA at -115 (score 6.9). Genes: aceA (Ajs_2401): Isocitrate lyase (EC 4.1.3.1).

Biological process: Tricarboxylic acid cycle
Regulator family: GntR/Others
Regulator locus tag: Ajs_2792
Regulog: SdhR - Comamonadaceae
